anilofos
Homo sapiens, Comparative Toxicogenomics Database, MeSH C435690

Interactions in context:
- Dihydrotestosterone inhibits the reaction [anilofos results in increased activity of AR protein] (PMID 15064155)
- anilofos binds to and results in increased activity of NR1I2 protein (PMID 21115097)
